# 4-nitrophenol,NADH:oxygen oxidoreductase (2-hydroxylating)
KEGG reaction R03023

Equation
4-Nitrophenol + Oxygen + NADH + H+ <=> 4-Nitrocatechol + NAD+ + H2O

Compounds
- H2O (C00001, H2O)
- NAD+ (C00003, C21H28N7O14P2)
- NADH (C00004, C21H29N7O14P2)
- Oxygen (C00007, O2)
- H+ (C00080, H)
- 4-Nitrophenol (C00870, C6H5NO3)
- 4-Nitrocatechol (C02235, C6H5NO4)

Substrate-product pairs
- NAD+ / NADH (RC00001)
- 4-Nitrophenol / 4-Nitrocatechol (RC00046)

Pathways
- Aminobenzoate degradation (map00627)
- Microbial metabolism in diverse environments (map01120)

Enzymes
- 4-nitrophenol 2-monooxygenase (EC 1.14.13.29)

Orthologs
- 4-nitrophenol 2-monooxygenase / 4-nitrocatechol 4-monooxygenase, oxygenase component (npcA, K21726)
- 4-nitrophenol 2-monooxygenase / 4-nitrocatechol 4-monooxygenase, reductase component (npcB, K21727)
- 4-nitrophenol 2-monooxygenase (nphA1, K29135)

Cross-references
- RHEA: 12571
